MNXR156882: Exchange of Linoleoyl Ethanolamide

Reaction: N-(9Z,12Z-octadecadienoyl)-ethanolamine (MNXM60186) [side 1] = N-(9Z,12Z-octadecadienoyl)-ethanolamine (MNXM60186) [side 2]
Mass and charge balanced. Transport between compartments.
Compounds:
- N-(9Z,12Z-octadecadienoyl)-ethanolamine (MNXM60186; chebi:64032), C20H37NO2, charge 0, SMILES CCCCC/C=C\C/C=C\CCCCCCCC(=O)NCCO

The same reaction in each source database:
- BiGG EX_lineth_e (Exchange of Linoleoyl Ethanolamide): Linoleoyl Ethanolamide [model boundary] = Linoleoyl Ethanolamide [extracellular]
